Pathway figure: Extracellular HSP90A Induces MyD88-IRAK Complex-Associated IKKA/B−NFKB/IRF3 and JAK2/TYK2−STAT-3 Signaling in Macrophages for Tumor-Promoting M2-Polarization
Paper: Extracellular HSP90α Induces MyD88-IRAK Complex-Associated IKKα/β−NF-κB/IRF3 and JAK2/TYK2−STAT-3 Signaling in Macrophages for Tumor-Promoting M2-Polarization. Chi-Shuan Fan, et al. Cells. 2022 Jan;11(2):229. PMC8774043, F7
Text mining of the figure suggests these Homo sapiens genes: IRAK4, IRAK1, TLR4, MYD88, TYK2, JAK2, IRF3, STAT3, TNF, IL10, CD163, SEC22B
Text mining of the figure suggests these Mus musculus genes: Irak4, Irak1, Tlr4, Myd88, Tyk2, Jak2, Irf3, Stat3, Tnf, Il10, Cd163, Sec22b

Caption: Schematic summary of eHSP90α-induced CD91 and TLR4-associated signal transduction pathways for tumor-promoting M2-polarization in macrophages. Once macrophages are exposed to eHSP90α, CD91 is enhanced to be physically associated with TLR4 to recruit IRAK1/4 and MyD88. Besides the canonical CD91/MyD88–IRAK1/4–IKKα/β–NF-κB/IRF3 signaling pathway, JAK2 and TYK2 are recruited onto MyD88 to turn on a MyD88−JAK2/TYK2−STAT-3 pathway. Both signaling axes act together leading to downregulation of inflammatory cytokines TNF-α and IL-1β as well as upregulation of M2-associated TGF-β, CD163, CD204, IL-10, and VEGF expressions. Following our previous report that the eHSP90α-induced MyD88−JAK2/TYK2−STAT-3 pathway is involved in a feedforward loop of HSP90α expression and secretion, this signal transduction pathway is also responsible for the induction of Sec22b expression to decrease the phagocytotic activity of macrophages. Green ↓, down-regulated. Red ↑, up-regulated.
